# 2-Carboxy-cis,cis-muconate
KEGG compound C03666
Also called: 2-Carboxy-cis,cis-muconic acid; (3Z)-Buta-1,3-diene-1,1,4-tricarboxylic acid

[Properties]
- Formula: C7H6O6
- Exact mass: 186.0164
- Mol weight: 186.12

[Reactions]
- 2,3-Dihydroxybenzoate + Oxygen <=> 2-Carboxy-cis,cis-muconate (R01506, EC 1.13.11.28)

[Classification]
- Lipids > FA  Fatty acyls > FA01 Fatty Acids and Conjugates > FA0117 Dicarboxylic acids

[Cross-references]
- PubChem: 6444
- LIPIDMAPS: LMFA01030966
- NIKKAJI: J1.956.552A
